Relations of Homo sapiens KRT9 in Comparative Toxicogenomics Database, through Pathway Commons
This database curates links between chemicals and genes. Its gene-to-gene pairs are inferred by rule, often only because both genes are linked to the same chemical, so the cited papers may not show a direct effect.

KRT9 has its state changed by ABCB1 [PMID 23896426, 25728017]; ABCG2 [PMID 23896426, 37660740]; ALAD [PMID 16341691, 19515364, 20510440, 23896426, 30025905, 30081045]; ALDH2 [PMID 23896426, 28212632]; ATOX1 [PMID 23896426, 32278528]; ATP7A [PMID 11350187, 14985339, 15467011, 15923132, 21336677, 23345593 and 5 more]; ATP7B [PMID 16549536, 23896426, 24368744, 24522273, 32278528]; BACH1 [PMID 23896426, 36096218]; CA1 [PMID 23720494, 23896426]; CLDN3 [PMID 23053666, 23896426]; CLDN4 [PMID 23053666, 23896426]; EGF [PMID 1502195, 23896426]; ESR1 [PMID 23896426, 31689473]; FLOT1 [PMID 22669515, 25895662]; FLOT2 [PMID 22669515, 25895662]; GCLC [PMID 23896426]; GCLM [PMID 23896426, 25728017]; GSTT1 [PMID 23896426, 25728017]; HECTD4 [PMID 23896426, 28212632]; HSPA1B [PMID 16513158, 23896426]; IFNA1 [PMID 16005709, 23896426]; IFNA13 [PMID 16005709, 23896426]; IFNG [PMID 19306086, 23896426]; IL1A [PMID 1502195, 9278552, 23896426]; IL1B [PMID 1502195, 23896426].
KRT9 has its state changed by IL6 [PMID 16513158, 20471814, 21333594, 23896426]; LEP [PMID 10965932, 23896426]; MCOLN1 [PMID 20864526, 23896426]; MIR182 [PMID 22045813, 23896426]; MIR183 [PMID 22045813, 23896426]; MIR96 [PMID 22045813, 23896426]; MT1A [PMID 22995156, 23896426]; MT2A [PMID 20303360, 21328412, 22005883, 23896426]; MTHFR [PMID 23896426, 24583748]; MYL2 [PMID 23896426, 28212632]; NBDY [PMID 23720494, 23896426]; NGB [PMID 19154338, 23896426]; OGA; PPCDC [PMID 23720494, 23896426]; PSEN1 [PMID 21239495, 23896426]; SCO1 [PMID 21563821, 23896426]; SCO2 [PMID 21563821, 23345593, 23896426]; SELENBP1 [PMID 23720494, 23896426]; SLC11A2 [PMID 12388109, 19306086, 22562489, 23896426, 25483413, 28904291]; SLC30A1 [PMID 18615482, 23896426]; SLC30A2 [PMID 17065149, 17126599, 17349999, 19494234, 19496757, 23896426]; SLC30A3 [PMID 17349999, 23896426]; SLC30A5 [PMID 17234632, 23896426]; SLC30A8 [PMID 16984975, 23896426]; SLC31A1 [PMID 23896426, 25594011, 32278528].
KRT9 has its state changed by SLC31A2 [PMID 23896426, 24522273]; SLC39A1 [PMID 11301334, 12888280, 14525987, 15322118, 17126599, 23896426 and 1 more]; SLC39A14 [PMID 23896426, 28904291]; SLC39A4 [PMID 12801924, 14709598, 15322118, 17126599, 17202136, 23896426]; SLC39A6 [PMID 12839489, 17126599, 18272141, 23896426]; SLC39A8 [PMID 18390834, 22345571, 23896426, 26102734, 34822840]; SLC47A1 [PMID 23896426, 27871888]; SLC47A2 [PMID 23896426, 27871888]; SLC4A7 [PMID 17687451, 23896426]; SLC8A1 [PMID 10329968, 23896426]; SMIM1 [PMID 23720494, 23896426]; STIM1 [PMID 23896426, 24953315]; TNF [PMID 7532385, 16513158, 19306086, 22345571, 23896426]; TRPC1 [PMID 23896426, 24953315]; TRPM7 [PMID 23896426, 30770447, 32080757]; TRPV5 [PMID 23896426, 23968883]; TRPV6 [PMID 21146870, 23896426, 23968883]; VDR [PMID 19515364, 20692022, 23433214, 23896426].
KRT9 is affected by 17beta-estradiol [PMID 31614463]; Copper; N(alpha)-methyl-L-tryptophan [PMID 31054353]; Zinc deficiency; aflatoxin B1 [PMID 27153756]; benzo[a]pyrene [PMID 27901495]; bis(2-chloroethyl) sulfide [PMID 25102026]; bisphenol A [PMID 34186270]; bisphenol F [PMID 34186270]; cadmium atom; doxorubicin [PMID 29385562]; enzyme inhibitor [PMID 23301498]; ivermectin [PMID 32959892]; lead(0); nickel atom; phenyl isocyanate; silicon dioxide [PMID 25351596, 25895662]; sodium dodecyl sulfate [PMID 21469165]; testosterone [PMID 33359661]; valproic acid [PMID 25979313].